Caption: Mapping of the metabolic features associated with catechol mediated ortho-cleavage pathway of benzoate metabolism. The relative abundance of the benzoate catabolic protein features in the current metagenome datasets is shown in percentage.
Paper: Mapping of the benzoate metabolism by human gut microbiome indicates food-derived metagenome evolution. Monika Yadav, et al. Sci Rep. 2021;11:5561. PMC7946887, F3
Pathway figure: Mapping of the metabolic features associated with catechol mediated ortho-cleavage pathway of benzoate metabolism
